L-arginine biosynthesis in Latilactobacillus sakei subsp. sakei (strain 23K) (Lactobacillus sakei subsp. sakei)

Class: Amino-acid biosynthesis

Sub-pathway: carbamoyl phosphate from bicarbonate
Step 1 of 1: Carbamoyl phosphate synthase large chain, gene carB (LCA_0955), UniProt Q38X24, EC 6.3.4.16, 6.3.5.5
  hydrogencarbonate + L-glutamine + 2 ATP + H2O = carbamoyl phosphate + L-glutamate + 2 ADP + phosphate + 2 H(+) [RHEA:18633]
  hydrogencarbonate + NH4(+) + 2 ATP = carbamoyl phosphate + 2 ADP + phosphate + 2 H(+) [RHEA:18029]
  Cofactors: Mg(2+), Mn(2+)
  Evidence for the pathway: by sequence model
